Pathway figure: The mechanism(s) by which NO‐independent sGC stimulators and sGC activators fit into the NO/sGC/cGMP pathway
Paper: The cGMP Signaling Pathway as a Therapeutic Target in Heart Failure With Preserved Ejection Fraction. Stephen J. Greene, et al. J Am Heart Assoc. 2013 Dec;2(6):e000536. PMC3886746, Figure 4
Candidate Homo sapiens genes, from OCR of the figure and alias matching: NOS3, NT5C2, NOS2, NOS1, PDE3B, PDE1B, PDE4B, PDE8A, PDE4C, PDE4A, PDE7A, PDE1A, PDE9A, PDE6C, PDE3A, PDE4D, PDE1C, SGCB, PDE7B, PDE6B, PDE6A, PDE11A, PDE2A, PDE10A, PDE8B

Caption: Schematic representation of the mechanism(s) by which NO‐independent sGC stimulators and sGC activators fit into the NO/sGC/cGMP pathway. Oxidative stress—a risk factor for several cardiovascular diseases—is associated with increased formation of reactive oxygen species that are known to oxidize and inactivate many biomolecules, culminating in tissue damage. In particular, ONOO− oxidizes sGC, resulting in loss of the heme group. Heme‐free sGC is unable to respond to NO and can be regarded as a dysfunctional form of the enzyme (NO stimulates only the native form of sGC). Stimulators of sGC have a dual mode of action: they directly stimulate the native form of the enzyme and make it more sensitive to endogenous NO. Activators of sGC specifically activate dysfunctional or heme‐free sGC. Stimulation of native sGC and activation of heme‐free sGC both lead to increased formation of cGMP, which exerts a profound, multifaceted cytoprotective effect. cGMP indicates cyclic guanosine monophosphate; GMP, guanosine monophosphate; GTP, guanosine triphosphate; NO, nitric oxide; NOS, nitric oxide synthase; ONOO−, peroxynitrite; PDE, phosphodiesterase; sGC, soluble guanylate cyclase. Adapted and modified with permission from Hobbs and Stasch.
